tryptophan 2-C-methyltransferase
EC 2.1.1.106
Class: Transferases > Transferring one-carbon groups > Methyltransferases
Systematic name: S-adenosyl-L-methionine:L-tryptophan 2-C-methyltransferase
Also called: tsrM (gene name); tryptophan 2-methyltransferase; S-adenosylmethionine:tryptophan 2-methyltransferase

[Reaction]
- S-adenosyl-L-methionine + L-tryptophan = S-adenosyl-L-homocysteine + 2-methyl-L-tryptophan (overall reaction)
- (1a) methylcob(III)alamin + L-tryptophan = cob(I)alamin + 2-methyl-L-tryptophan
- (1b) S-adenosyl-L-methionine + cob(I)alamin = S-adenosyl-L-homocysteine + methylcob(III)alamin

[Reactions in KEGG]
- S-Adenosyl-L-methionine + L-Tryptophan <=> S-Adenosyl-L-homocysteine + L-2-Methyltryptophan (R08547)
- Methylcobalamin + L-Tryptophan <=> Cob(I)alamin + L-2-Methyltryptophan (R13409)
- S-Adenosyl-L-methionine + Cob(I)alamin <=> S-Adenosyl-L-homocysteine + Methylcobalamin (R13182)

[Substrates]
- S-adenosyl-L-methionine; L-tryptophan; methylcob(III)alamin; cob(I)alamin

[Products]
- S-adenosyl-L-homocysteine; 2-methyl-L-tryptophan; cob(I)alamin; methylcob(III)alamin

[Comment]
- The enzyme, characterized from the bacterium Streptomyces laurentii, is involved in thiostrepton biosynthesis. It is a radical SAM enzyme that contains a [4Fe-4S] center and a methylcob(III)alamin cofactor. It has an exceptional reaction mechanism as the S-adenosyl-L-methionine (SAM) is not bound to the [4Fe-4S] center and does not produce a 5'-deoxyadenosyl radical but instead is believed to be involved in binding of the L-tryptophan substrate. After transfer of the methyl group from methylcob(III)alaminIn a methyl transfer from SAM to the generated cob(I)alamin takes place, preparing the enzyme for the next catalytic cycle. The original methyl group configuration is preserved.

[Orthologs]
- tryptophan 2-C-methyltransferase (tsrM, K21551)

[History]
- EC 2.1.1.106 created 1992, modified 2024

[References]
- Frenzel T et al. Formation of 2-methyltryptophan in the biosynthesis of thiostrepton: isolation of S-adenosylmethionine:tryptophan 2-methyltransferase. Arch Biochem Biophys 278:35-40 (1990) PMID:2321967
- Pierre S et al. Thiostrepton tryptophan methyltransferase expands the chemistry of radical SAM enzymes. Nat Chem Biol 8:957-9 (2012) PMID:23064318
- Blaszczyk AJ et al. Spectroscopic and Electrochemical Characterization of the Iron-Sulfur and Cobalamin Cofactors of TsrM, an Unusual Radical S-Adenosylmethionine Methylase. J Am Chem Soc 138:3416-26 (2016) PMID:26841310
- Blaszczyk AJ et al. Efficient methylation of C2 in l-tryptophan by the cobalamin-dependent radical S-adenosylmethionine methylase TsrM requires an unmodified N1 amine. J Biol Chem 292:15456-15467 (2017) PMID:28747433
- Knox HL et al. Structural basis for non-radical catalysis by TsrM, a radical SAM methylase. Nat Chem Biol 17:485-491 (2021) PMID:33462497
